RSK-5
Homo sapiens, Phospho.ELM

Substrates and sites (3):
- P0C0S8: S2 MSGRGKQGGKAR; PMID 15010469
- RELA (RELA proto-oncogene, NF-kB subunit): S276 VRVSMQLRRPSDRELSEPMEF; PMID 12628924
- RPS6KA5 (ribosomal protein S6 kinase A5): S212 FVADETERAYSFCGTIEYMAP; S376 QSSEKLFQGYSFVAPSILFKR; S381 LFQGYSFVAPSILFKRNAAVI; S750 LAKRRKMKKTSTSTETRSSSS; S752 KRRKMKKTSTSTETRSSSSES; S758 KTSTSTETRSSSSESSHSSSS; PMID 15568999
